# Trpv1 (transient receptor potential cation channel, subfamily V, member 1)

Organism: Mus musculus
Source: PhosphoSitePlus regulatory sites

Modified sites with a known effect (4):
- T145 phosphorylation: QKSKKRLtDSEFKDP | domain Ank_2 | function: receptor desensitization, altered | PMID 16954222
- T371 phosphorylation: RHLSRKFtEWAYGPV | function: receptor desensitization, altered | PMID 16954222
- T407 phosphorylation: IAYSSSEtPNRHDML | function: activity, induced | note: potentiates Ca2+ influx | PMID 23668392
- S801 phosphorylation: VPLLRDAsTRDRHST | function: receptor desensitization, altered | note: Regulates spontaneous pain during masseter inflammation;  regulates inflammation mediated sensitization | PMID 31676602

Protein type: Channel, cation; Membrane protein, integral; Membrane protein, multi-pass; Receptor, misc.
UniProt: Q704Y3
